A lipid-related gene of Homo sapiens (LIPID MAPS Proteome Database).

EC Number: 3.1.2.22
Summary: The protein encoded by this gene is a small glycoprotein involved in the catabolism of lipid-modified proteins during lysosomal degradation. The encoded enzyme removes thioester-linked fatty acyl groups such as palmitate from cysteine residues. Defects in this gene are a cause of infantile neuronal ceroid lipofuscinosis 1 (CLN1, or INCL) and neuronal ceroid lipofuscinosis 4 (CLN4). Two transcript variants encoding different isoforms have been found for this gene.[provided by RefSeq, Dec 2008]
Catalytic Activity: Palmitoyl-[protein] + H(2)O = palmitate + [protein].
Disease: Ceroid lipofuscinosis, neuronal, 1 (CLN1) [MIM
Function: Removes thioester-linked fatty acyl groups such as palmitate from modified cysteine residues in proteins or peptides during lysosomal degradation. Prefers acyl chain lengths of 14 to 18 carbons.
Similarity: Belongs to the palmitoyl-protein thioesterase family.
Subcellular Location: Lysosome.
KEGG pathways: Fatty acid elongation; Fatty acid metabolism; Lysosome; Metabolic pathways
GO function: palmitoyl-CoA hydrolase activity (IDA); palmitoyl-(protein) hydrolase activity (IDA)
GO process: adult locomotory behavior (IEA); associative learning (IEA); brain development (IMP); cell death (IEA); cellular protein catabolic process (IEA); cofactor metabolic process (IMP); cofactor transport (IMP); grooming behavior (IEA); lipid catabolic process (IDA); lysosomal lumen acidification (IMP); membrane raft organization (IMP); negative regulation of apoptotic process (IDA); negative regulation of cell growth (IMP); negative regulation of neuron apoptotic process (IMP); nervous system development (IMP); neuron development (TAS); neurotransmitter secretion (IEA); pinocytosis (IMP); positive regulation of pinocytosis (IMP); positive regulation of receptor-mediated endocytosis (IMP); protein catabolic process (NAS); protein depalmitoylation (IDA); protein transport (IMP); receptor-mediated endocytosis (IMP); regulation of phospholipase A2 activity (IEA); regulation of synapse structure and activity (NAS); sphingolipid catabolic process (TAS); visual perception (IEA)
GO component: axon (IDA); cytosol (ISS); dendrite (IEA); extracellular region (IDA); extracellular space (IEA); extracellular vesicular exosome (IDA); Golgi apparatus (IDA); lysosome (IDA); membrane (IDA); membrane raft (IDA); neuronal cell body (IEA); nucleus (IDA); synaptic vesicle (IDA)
Domains: Alpha/Beta hydrolase fold; Palmitoyl protein thioesterase

This is PPT1, palmitoyl-protein thioesterase 1 (Homo sapiens).